# lolE, lipoprotein-releasing system transmembrane protein (Escherichia coli K-12)

Lipid-related gene in the LIPID MAPS Proteome Database (LMP007579). Gene ID 945665. UniProt P75958.

Synonyms: ECK1104; JW1104; ycfW
Summary: LolE is a membrane component of the LolCDE lipoprotein export ABC transporter. [More information is available at EcoCyc: G6575].
Function: Part of an ATP-dependent transport system LolCDE responsible for the release of lipoproteins targeted to the outer membrane from the inner membrane. Such a release is dependent of the sorting-signal (absence of an Asp at position 2 of the mature lipoprotein) and of LolA.
Similarity: Belongs to the ABC-4 integral membrane protein family. LolC/E subfamily. {ECO:0000305}.
Subcellular Location: Cell inner membrane; Multi-pass membrane protein.
KEGG pathways: ABC transporters; Lipoprotein-releasing system
GO function: lipoprotein transporter activity (IDA)
GO process: lipoprotein transport (IDA)
GO component: Gram-negative-bacterium-type cell wall (IEA); integral component of plasma membrane (IDA); protein complex (IDA)
Domains: LolCE_TM; LolE_TM; MacB_PCD; Permease_FtsX-like